Pathway: 1-deoxy-D-xylulose 5-phosphate biosynthesis
Organism: Pseudomonas fluorescens (strain Pf0-1)

Class: Metabolic intermediate biosynthesis

Sub-pathway: 1-deoxy-D-xylulose 5-phosphate from D-glyceraldehyde 3-phosphate and pyruvate
Step 1 of 1: 1-deoxy-D-xylulose-5-phosphate synthase, gene dxs (Pfl01_5007), UniProt Q3K660, EC 2.2.1.7
  D-glyceraldehyde 3-phosphate + pyruvate + H(+) = 1-deoxy-D-xylulose 5-phosphate + CO2 [RHEA:12605]
  Cofactors: Mg(2+), thiamine diphosphate
  Function: Catalyzes the acyloin condensation reaction between C atoms 2 and 3 of pyruvate and glyceraldehyde 3-phosphate to yield 1-deoxy-D-xylulose-5-phosphate (DXP).
  Evidence for the pathway: by sequence model
